# The Ninjurin (NINJ) Family (TC 9.B.453)

Transporter Classification Database family. Class 9: Incompletely Characterized Transport Systems; subclass 9.B: Putative transport proteins.

The Ninjurin (NINJ) Family Ninjurin 1 (NINJ1) protein of humans is a 152 aas protein with a hydrophilic N-terminal half and two TMSs in the C-terminal half of the protein. It is a homophilic transmembrane adhesion molecule involved in various processes such as inflammation, cell death, axonal growth, cell chemotaxis and angiogenesis (Kayagaki et al. 2021). It promotes cell adhesion by mediating homophilic interactions via its extracellular N-terminal adhesion motif (N-NAM) (Kim et al. 2020) and is involved in the progression of the inflammatory stress by promoting cell-to-cell interactions between immune cells and endothelial cells (Toma et al. 2020). It may mediate plasma membrane rupture (PMR) and the diffusion of inflammatory factors. PMR is a characteristic of acinar cell injury in severe acute pancreatitis (SAP). Lee et al. 2023 have shown that NINJ1 is expressed in acinar cells, and this expression is significantly upregulated in sodium-taurocholate-induced SAP. The knockout of NINJ1 delays PMR in acinar cells and alleviates SAP. Moreover, NINJ1 expression is mediated by the Ca2+ concentration in acinar cells. Ca2+ overload drives mitochondrial stress to upregulate the P53/NINJ1 pathway, inducing PMR in acinar cells, and amlodipine, a Ca2+ channel inhibitor, can reduce the occurrence of PMR by decreasing the concentration of Ca2+. These results demonstrate the mechanism by which NINJ1 induces PMR in SAP acinar cells and provide a potential new target for treatment of SAP.